Exocyst complex
Homo sapiens, CORUM

The exocyst complex regulates tethering of transferrin-receptor-containing recycling vesicles to the plasma membrane, downstream of the Rab11 small GTPase.

Functions: exocytosis; cilium assembly; vesicle tethering
Disease: Exocyst levels are higher in patients with autosomal dominant polycystic kidney disease (PMID: 28624967).
Cell line: HEK-293T cells
Purification: coimmunoprecipitation; fluorescence microscopy
Reference: PMID 25964651

Subunits (8):
- EXOC1 (exocyst complex component 1): Exocyst complex component 1
- EXOC2 (exocyst complex component 2): Exocyst complex component 2
- EXOC3 (exocyst complex component 3): Exocyst complex component 3
- EXOC4 (exocyst complex component 4): Exocyst complex component 4
- EXOC5 (exocyst complex component 5): Exocyst complex component 5
- EXOC6 (exocyst complex component 6): Exocyst complex component 6
- EXOC7 (exocyst complex component 7): Exocyst complex component 7
- EXOC8 (exocyst complex component 8): Exocyst complex component 8
